Organism: Mus musculus
Source: TRRUST v2
Content: regulatory links found by sentence-based text mining and checked by hand

Repressed targets (1):
- Brca1 (breast cancer 1, early onset): PMID 12640109, 16007157

Targets, direction not stated (3):
- Insr (insulin receptor): PMID 12665574
- Rag2 (recombination activating gene 2): PMID 15713121
- Rbp4 (retinol binding protein 4, plasma): PMID 19389484

Transcription factor: Hmga1 (high mobility group AT-hook 1)
